MNXR199972: reaction in the MetaNetX namespace

Reaction: diphosphate + microcin C intermediate 1 = microcin C precursor peptide (MccA) + H(+) + ATP
Mass and charge balanced.
Compounds:
- diphosphate (MNXM11; chebi:33019), HO7P2, charge -3, SMILES [H]OP(=O)([O-])OP(=O)([O-])[O-]
- microcin C intermediate 1 (MNXM1559854; metacycM:CPD-25925), C39H62N17O18PS, charge 0, SMILES CSCC[C@H](NC=O)C(=O)N[C@@H](CCCNC(N)=[NH2+])C(=O)N[C@H](C(=O)NCC(=O)N[C@@H](CC(N)=O)C(=O)N[C@@H](C)C(=O)N[C@@H](CC(N)=O)C(=O)OP(=O)([O-])OC[C@H]1O[C@@H](N2C=NC3=C(N)N=CN=C32)[C@H](O)[C@@H]1O)[C@@H](C)O
- microcin C precursor peptide (MccA) (MNXM1559853; metacycM:CPD-25924), C29H50N12O12S, charge 0, SMILES CSCC[C@H](NC=O)C(=O)N[C@@H](CCCNC(N)=[NH2+])C(=O)N[C@H](C(=O)NCC(=O)N[C@@H](CC(N)=O)C(=O)N[C@@H](C)C(=O)N[C@@H](CC(N)=O)C(=O)[O-])[C@@H](C)O
- H(+) (MNXM1; mnx:PROTON), H, charge 1, SMILES [H+]
- ATP (MNXM3; chebi:30616), C10H12N5O13P3, charge -4, SMILES NC1=NC=NC2=C1N=CN2[C@@H]1O[C@H](COP(=O)([O-])OP(=O)([O-])OP(=O)([O-])[O-])[C@@H](O)[C@H]1O

The same reaction in each source database:
- MetaCyc RXN-23324: ATP + microcin C precursor peptide (MccA) + H+ => diphosphate + microcin C intermediate 1
